Luo-Rudy Mammalian Ventricular Model I 1991 (CellML model, repository FISIOCOMP-UFJF/agos)

Publication: PMID 1709839

This model has been curated and unit checked and is known to replicate the published results in OpenCell and COR.
In 1991, Ching-hsing Luo and Yoram Rudy published a mathematical model of the ventricular cardiac action potential. This original model is the first of the two Luo-Rudy models, and it has subsequently come to be known as the Luo-Rudy I model. It is a significant update of the Beeler-Reuter mammalian ventricular model (1977) (see the figure below), and like the the Beeler-Reuter model, the Luo-Rudy I model uses Hodgkin-Huxley type equations to calculate ionic currents.
The complete original paper reference is cited below:
A Model of the Ventricular Cardiac Action Potential - Depolarisation, Repolarisation and Their Interaction, Ching-hsing Luo and Yoram Rudy, 1991 Circulation Research, 68, 1501-1526. PubMed ID: 1709839

Component membrane
  values: V = -84.3801 millivolt, R = 8314 joule per kilomole kelvin, T = 310 kelvin, F = 96484.6 coulomb per mole, C = 1 microF per cm2, stim_start = 1 millisecond, stim_end = 9000 millisecond, stim_period = 1000 millisecond, stim_duration = 2 millisecond, stim_amplitude = -25.5 microA per cm2
  I_stim = {stim_amplitude if time >= stim_start and time <= stim_end and time - stim_start - floor((time - stim_start) / stim_period) * stim_period <= stim_duration; otherwise 0}
  d(V)/dtime = (-1) / C * (I_stim + i_Na + i_si + i_K + i_K1 + i_Kp + i_b)
Component fast_sodium_current
  values: g_Na = 23 milliS per cm2
  E_Na = R * T / F * ln(Nao / Nai)
  i_Na = g_Na * m^3 * h * j * (V - E_Na)
Component fast_sodium_current_m_gate
  values: m = 0.00171338
  alpha_m = 0.32 * (V + 47.13) / (1 - exp((-0.1) * (V + 47.13)))
  beta_m = 0.08 * exp((-V) / 11)
  d(m)/dtime = alpha_m * (1 - m) - beta_m * m
Component fast_sodium_current_h_gate
  values: h = 0.982661
  alpha_h = {0.135 * exp((80 + V) / (-6.8)) if V < -40; otherwise 0}
  beta_h = {3.56 * exp(0.079 * V) + 310000 * exp(0.35 * V) if V < -40; otherwise 1 / (0.13 * (1 + exp((V + 10.66) / (-11.1))))}
  d(h)/dtime = alpha_h * (1 - h) - beta_h * h
Component fast_sodium_current_j_gate
  values: j = 0.989108
  alpha_j = {((-127140) * exp(0.2444 * V) - 3.474e-05 * exp((-0.04391) * V)) * (V + 37.78) / (1 + exp(0.311 * (V + 79.23))) if V < -40; otherwise 0}
  beta_j = {0.1212 * exp((-0.01052) * V) / (1 + exp((-0.1378) * (V + 40.14))) if V < -40; otherwise 0.3 * exp((-2.535e-07) * V) / (1 + exp((-0.1) * (V + 32)))}
  d(j)/dtime = alpha_j * (1 - j) - beta_j * j
Component slow_inward_current
  E_si = 7.7 - 13.0287 * ln(Cai / 1)
  i_si = 0.09 * d * f * (V - E_si)
Component slow_inward_current_d_gate
  values: d = 0.00302126
  alpha_d = 0.095 * exp((-0.01) * (V - 5)) / (1 + exp((-0.072) * (V - 5)))
  beta_d = 0.07 * exp((-0.017) * (V + 44)) / (1 + exp(0.05 * (V + 44)))
  d(d)/dtime = alpha_d * (1 - d) - beta_d * d
Component slow_inward_current_f_gate
  values: f = 0.999968
  alpha_f = 0.012 * exp((-0.008) * (V + 28)) / (1 + exp(0.15 * (V + 28)))
  beta_f = 0.0065 * exp((-0.02) * (V + 30)) / (1 + exp((-0.2) * (V + 30)))
  d(f)/dtime = alpha_f * (1 - f) - beta_f * f
Component time_dependent_potassium_current
  values: PR_NaK = 0.01833
  g_K = 0.282 * sqrt(Ko / 5.4)
  E_K = R * T / F * ln((Ko + PR_NaK * Nao) / (Ki + PR_NaK * Nai))
  i_K = g_K * X * Xi * (V - E_K)
Component time_dependent_potassium_current_X_gate
  values: X = 0.0417603
  alpha_X = 0.0005 * exp(0.083 * (V + 50)) / (1 + exp(0.057 * (V + 50)))
  beta_X = 0.0013 * exp((-0.06) * (V + 20)) / (1 + exp((-0.04) * (V + 20)))
  d(X)/dtime = alpha_X * (1 - X) - beta_X * X
Component time_dependent_potassium_current_Xi_gate
  Xi = {2.837 * (exp(0.04 * (V + 77)) - 1) / ((V + 77) * exp(0.04 * (V + 35))) if V > -100; otherwise 1}
Component time_independent_potassium_current
  g_K1 = 0.6047 * sqrt(Ko / 5.4)
  E_K1 = R * T / F * ln(Ko / Ki)
  i_K1 = g_K1 * K1_infinity * (V - E_K1)
Component time_independent_potassium_current_K1_gate
  alpha_K1 = 1.02 / (1 + exp(0.2385 * (V - E_K1 - 59.215)))
  beta_K1 = (0.49124 * exp(0.08032 * (V + 5.476 - E_K1)) + 1 * exp(0.06175 * (V - (E_K1 + 594.31)))) / (1 + exp((-0.5143) * (V - E_K1 + 4.753)))
  K1_infinity = alpha_K1 / (alpha_K1 + beta_K1)
Component plateau_potassium_current
  values: g_Kp = 0.0183 milliS per cm2
  E_Kp = E_K1
  Kp = 1 / (1 + exp((7.488 - V) / 5.98))
  i_Kp = g_Kp * Kp * (V - E_Kp)
Component background_current
  values: E_b = -59.87 millivolt, g_b = 0.03921 milliS per cm2
  i_b = g_b * (V - E_b)
Component ionic_concentrations
  values: Nao = 140 millimolar, Nai = 18 millimolar, Ki = 145 millimolar, Ko = 5.4 millimolar
Component intracellular_calcium_concentration
  values: Cai = 0.000179488 millimolar
  d(Cai)/dtime = (-0.0001) / 1 * i_si + 0.07 * (0.0001 - Cai)